EC 1.1.1.285: 3''-deamino-3''-oxonicotianamine reductase (BRENDA)
Reaction: 2'-deoxymugineic acid + NAD(P)+ = 3''-deamino-3''-oxonicotianamine + NAD(P)H + H+
Class: Oxidoreductases > Acting on the CH-OH group of donors > With NAD+ or NADP+ as acceptor
KEGG pathways: Biosynthesis of secondary metabolites
MetaCyc pathways: 2'-deoxymugineic acid phytosiderophore biosynthesis

Shojima, S.; Nishizawa, N.; Fushiya, S.; Nozoe, S.; Irifune, T.; Mori, S. Biosynthesis of phytosiderophores. In vitro biosynthesis of 2'-deoxymugineic acid from L-methionine and nicotianamine (1990), Plant Physiol., 93, 1497-1503.
Organisms: Hordeum vulgare
Protein: L. cv. Ehimehadakamugi No. 1
Natural substrates and products: 3''-deamino-3''-oxonicotianamine + NAD(P)H + H+ -> 2'-deoxymugineic acid + NAD(P)+ (biosynthesis of mugineic acid-family phytosiderophores)
Substrates and products: 3''-deamino-3''-oxonicotianamine + NAD(P)H + H+ -> 2'-deoxymugineic acid + NAD(P)+
Source tissue: root (tips of primary root)